Regulon: Znr regulon
Organism: Mycobacterium sp. JLS
Source: RegPrecise 3
Regulator type: Transcription factor
Size: 2 genes in 1 operons
Method: comparative genomics reconstruction; positions are relative to the first gene's start codon
Biological process: Zinc homeostasis
Effector: Zinc ion, (Zn2+)
Regulator family: ArsR
Regulator locus tag: Mjls_3457
Regulog: Znr - Mycobacteriaceae

Regulated operons:
- znr-zur. Site: CATGCGAATCGATGCATG at -34 (score 5.4). Genes: znr (Mjls_3457): Zinc homeostasis transcriptional regulator Znr, ArsR family; zur (Mjls_3458): Zinc homeostasis transcriptional regulator Zur, Fur family.
